Relations of Homo sapiens WWC2 in Comparative Toxicogenomics Database, through Pathway Commons
Pathway Commons computed the links between genes from records about chemicals. Many just mean that two genes share a chemical or a treatment in the cited papers.

WWC2 is affected by CGP 52608 [PMID 28238834]; FR900359 [PMID 37730182]; N(alpha)-methyl-L-tryptophan [PMID 31054353]; Resveratrol [PMID 23557933]; Rosiglitazone [PMID 25596134]; acrolein [PMID 32845096]; aflatoxin B1 [PMID 22100608, 27153756]; aristolochic acid A [PMID 33212167]; benzo[a]pyrene [PMID 19770486, 20064835]; benzo[a]pyrene diol epoxide I [PMID 20018196]; biochanin A [PMID 12111696]; bisphenol A [PMID 31601247]; cadmium dichloride [PMID 25596134]; carbamazepine [PMID 25979313]; chloroacetaldehyde [PMID 25596134]; cidofovir anhydrous [PMID 25596134]; cisplatin [PMID 25596134, 27392435]; clodronic acid [PMID 25596134]; copper(II) sulfate [PMID 19549813]; coumarin [PMID 35688186]; coumestrol [PMID 19167446]; cyclosporin A [PMID 25562108, 25596134, 27989131]; dioxygen [PMID 25596134]; ifosfamide [PMID 25596134]; ozone [PMID 32845096].
WWC2 is affected by quercetin [PMID 21632981]; valproic acid [PMID 23179753, 29154799].
WWC2 is in a complex with RORA.